A compound

Properties
  Formula: C31H38O11
  Exact mass: 586.2414
  Mol weight: 586.63

Reactions
  10-Deacetylbaccatin III + Acetyl-CoA <=> this compound + CoA (R06311, EC 2.3.1.167)
  Taxa-4(20),11(12)-dien-5alpha-acetoxy-10beta-ol <=> this compound (R06319)
  this compound <=> Paclitaxel (R06320)
  this compound + beta-Phenylalanoyl-CoA <=> 3'-N-Debenzoyl-2'-deoxytaxol + CoA (R08172, EC 2.3.1.320, 2.3.2.-)

Pathways
  Diterpenoid biosynthesis (map00904)
  Metabolic pathways (map01100)
  Biosynthesis of secondary metabolites (map01110)

Classification
  Phytochemical compounds > Terpenoids > Diterpenoids (C20) > Taxanes
  Secondary metabolites in pathway maps [br08011.html] > Biosynthetic pathways and modules of secondary metabolites

This compound is Baccatin III.
KEGG compound C11900

Cross-references
  CAS: 27548-93-2
  PubChem: 14062
  ChEBI: 32898
  KNApSAcK: C00036790 C00040892
  PDB-CCD: R3Q[PDBj]
  J-GLOBAL: J82.234E
